Reaction: L-phenylalanine zwitterion (CHEBI:58095) => trans-cinnamate (CHEBI:15669) + ammonium (CHEBI:28938)

Catalytic residues:
- Tyr110 (Tyr110 in PDB 1w27 chain A, CATH 1.10.275.10): increase acidity, promote heterolysis, proton donor
- Tyr351 (Asp351 in PDB 1w27 chain A, CATH 1.20.200.10): proton acceptor, proton donor, proton relay
- Phe400 (Gly400 in PDB 1w27 chain A, CATH 1.20.200.10): electrostatic stabiliser

Mechanism proposal 1 (rating 2 of 3): In this mechanism, the reaction proceeds via an N-MIO intermediate rather than by an FC reaction. Ammonia is eliminated from the intermediate, forming the product and regenerating the cofactor.
Step 1. The amine group of the substrate performs a nucleophilic attack on the C=C bond of the cofactor, forming a substrate cofactor intermediate.
Step 2. Ty351 acts as a proton relay this leads to the elimination of ammonia, the formation of the product and the regeneration of the cofactor.
Chemical components: bimolecular nucleophilic addition, native state of cofactor regenerated, intermediate terminated, overall product formed, proton relay, cofactor used, overall reactant used, intermediate formation, intramolecular elimination
References: (PMID:26345352); (PMID:25772386)

Mechanism proposal 2 (rating 2 of 3): This mechanism proposal involves only a single step. There is no covalent bond between the cofactor and the substrate and the cofactor only acts to stabilize the transition state. The elimination of ammonia is facilitated by acid/base catalysis of the two tyrosine residues. This catalytic path is supported by QM/MM calculations.
Step 1. Tyr351 deprotonates the substrate and Tyr110 protonates the amino group, this makes it a better leaving group allowing the E2 reaction to occur.
Chemical components: overall reactant used, bimolecular elimination, proton transfer, overall product formed
References: (PMID:26345352); (PMID:25772386)

Mechanism proposal 3 (rating 1 of 3): The electrophile in the mechanism is thought to be formed by the autocatalytic formation of 3,5-dihydro-5-methyldiene-4H-imidazole-4-one group (MIO) from the tripeptide Ala202-Ser203-Gly204. The MIO group is formed by cyclisation as a result of two water elimination steps. The sp3 conformation at Gly204 amide N increases the electrophicity of the Ser203 beta-C atom. In the reaction mechanism, an electron pair of the substrate phenyl ring attacks the beta-C of Ser203 of the MIO causing the MIO to become aromatic. The conversion of MIO to the aromatic state changes the conformation of Gly204 amide-N from sp3 to sp2, causing a small peptide displacement. The Ser203 oxygen anion produced stabilises the positively charged sigma-complex of the substrate phenyl group. The positive charge is also stabilised by an interaction with the pi-electrons of Phe400. The electron-deficient phenyl ring of L-Phe renders the two hydrogen atoms at the beta-C atom of the substrate acidic. Tyr351' from another subunit abstracts the pro-S beta-hydrogen from the substrate. The rearrangement of the Phe-MIO adduct eliminates the amino group and regenerates MIO. The resulting ammonia is released into the solvent after the trans-cinnamate has diffused away. The proton abstracted by Tyr351' can be easily released to the bulk solvent to regenerate the enzyme.
Step 1. The phenyl ring attacks the C=C bond of the MIO cofactor forming a substrate cofactor intermediate. The resulting carbocation is stabilized by Phe400.
Step 2. Tyr351 deprotonates the beta carbon of the substrate, neutralizing the carbocation.
Step 3. Ammonia is eliminated from the substrate and the cofactor is regenerated.
Chemical components: native state of cofactor regenerated, intermediate terminated, overall product formed, native state of enzyme regenerated, aromatic bimolecular electrophilic addition, cofactor used, overall reactant used, intermediate formation, proton transfer, intramolecular elimination
References: (PMID:12071972); (PMID:15548745); (PMID:26345352)

The enzyme is phenylalanine ammonia-lyase (EC 4.3.1.24), M-CSA entry 708. Reference protein: PAL1 (P24481) of Petroselinum crispum (Parsley) (Petroselinum hortense).
Phenylalanine ammonia-lyase (PAL) is a plant enzyme which catalyses the non-oxidative elimination of ammonia from L-Phe to give trans-cinnamate. Trans-cinnamate is the precursor of numerous phenylpropanoid compounds and plays an important role in plant development and plant stress response. PAL may become a useful palliative for phenylketonuria as it has been shown to be able to convert excess Phe (toxic) in the blood into harmless compounds. It follows the same catalytic mechanism as tyrosine ammonia-lyase (TAL) for the deamination of L-tyrosine to (E)-4-coumarate.
